TGF-beta receptor signaling
Source: NCI Pathway Interaction Database, through Pathway Commons. Organism: Homo sapiens.
These relations were computed from reaction records, so a cited paper may support only one of the underlying steps.

Network:
- BAMBI changes the state of FKBP1A, TGFB1, TGFB3, TGFBR2 [PMID 1333888, 7774578, 7988555, 8047140, 8242743, 8391934 and 6 more].
- CCN2 changes the state of TGFB1, TGFB3, TGFBR2, TGFBR3 [PMID 1310899, 1333888, 1657407, 2879635, 7693660, 8391934 and 3 more].
- FKBP1A changes the state of CAV1, PML, SMAD7, SMURF1, SMURF2, TFAP2B, TGFB1, TGFB3, TGFBR1, TGFBR2, ZFYVE9 [PMID 9215638, 9335507, 9346908, 9463378, 9679059, 9865696 and 11 more].
- PDPK1 changes the state of SMAD7, STRAP, TGFB1, TGFB3, TGFBR1, TGFBR2 [PMID 16251192, 17327236].
- Each of PML, TFAP2B changes the state of SMAD7, STRAP, TGFB1, TGFB3, TGFBR1, TGFBR2 [PMID 9215638, 9335507, 9856985, 10757800, 11739411].
- SMAD2 changes the state of SMAD3 [PMID 9335507, 9865696, 10757800, 11739411, 17327236, 21095583]; SMAD7, STRAP, TGFB3, TGFBR1, TGFBR2 [PMID 9215638, 9335507, 9856985, 10757800, 11739411]; TGFB1 [PMID 9215638, 9335507, 9856985, 10757800, 11739411, 16403803].
- SMAD3 changes the state of SMAD7, STRAP, TGFB3, TGFBR1, TGFBR2 [PMID 9215638, 9335507, 9856985, 10757800, 11739411]; TGFB1 [PMID 9215638, 9335507, 9856985, 10757800, 11739411, 16403803].
- SMAD7 changes the state of CTNNB1 [PMID 15684397, 16314428]; MAP3K7, TAB1, TAB2, XIAP [PMID 8533096, 12589052, 16157589, 17384642]; SMAD2 [PMID 9335507, 9346908, 9865696, 10444327, 10757800, 10934479 and 5 more]; SMAD3 [PMID 9335507, 9865696, 10444327, 10757800, 11739411, 17327236 and 4 more].
- STRAP changes the state of CTNNB1 [PMID 15684397, 16314428]; MAP3K7, TAB1, TAB2, XIAP [PMID 8533096, 12589052, 16157589, 17384642].
- TGFB1 changes the state of AXIN1 [PMID 11438668]; CTNNB1 [PMID 15684397, 16314428, 18635743, 26990689, 27156127]; MAP3K7, TAB1, TAB2, XIAP [PMID 8533096, 12589052, 16157589, 17384642]; RPS6KB1 [PMID 11124802]; SHC1 [PMID 16024245, 17673906, 18635743, 23094148]; SMAD2 [PMID 9335507, 9346908, 9865696, 10757800, 10934479, 11027280 and 6 more]; SMAD3 [PMID 9335507, 9865696, 10757800, 11100470, 11387212, 11438668 and 5 more].
- TGFB3 changes the state of AXIN1 [PMID 11438668]; CTNNB1 [PMID 15684397, 16314428]; MAP3K7, TAB1, TAB2, XIAP [PMID 8533096, 12589052, 16157589, 17384642].
- TGFBR1 changes the state of AXIN1 [PMID 11438668]; CTNNB1 [PMID 15684397, 16314428]; MAP3K7, TAB1, TAB2, XIAP [PMID 8533096, 12589052, 16157589, 17384642]; SMAD2 [PMID 8980228, 9136927, 9335507, 9346908, 9346966, 9865696 and 49 more]; SMAD3 [PMID 9335507, 9865696, 10757800, 11100470, 11387212, 11438668 and 8 more].
- TGFBR2 changes the state of AXIN1 [PMID 11438668]; CTNNB1 [PMID 15684397, 16314428]; MAP3K7, TAB1, TAB2, XIAP [PMID 8533096, 12589052, 16157589, 17384642]; SMAD2 [PMID 9335507, 9346908, 9865696, 10757800, 10934479, 11027280 and 4 more]; SMAD3 [PMID 9335507, 9865696, 10757800, 11100470, 11387212, 11438668 and 3 more].
- ZFYVE9 changes the state of PPP1CA, PPP1R15A [PMID 12134149, 14718519]; SMAD2 [PMID 9335507, 9346908, 9865696, 10757800, 10934479, 11100470 and 1 more]; SMAD3 [PMID 9335507, 9865696, 10757800, 11100470, 11739411, 17327236]; SMAD7, TGFB1, TGFB3, TGFBR1, TGFBR2 [PMID 9215638, 9335507, 9856985, 10757800, 11739411, 12134149 and 1 more]; STRAP [PMID 9215638, 9335507, 9856985, 10757800, 11739411].
- BAMBI controls phosphorylation of TGFBR1, TGFBR3 [PMID 1333888, 7774578, 7988555, 8047140, 8242743, 8391934 and 6 more].
- CAMK2A controls phosphorylation of SMAD2 [PMID 11027280, 11879191].
- DAB2 controls phosphorylation of SMAD2, SMAD3 [PMID 11387212].
- FKBP1A controls phosphorylation of SMAD2, SMAD3 [PMID 9215638, 9335507, 9346908, 9463378, 9679059, 9865696 and 11 more].
- Each of PML, SMAD7, STRAP, TFAP2B controls phosphorylation of SMAD2 [PMID 9335507, 9346908, 9865696, 10757800, 10934479, 11739411]; SMAD3 [PMID 9335507, 9865696, 10757800, 11739411, 17327236].
- Each of PPP2CA, PPP2CB, PPP2R2A controls phosphorylation of RPS6KB1 [PMID 11124802].
- SMAD2 controls phosphorylation of SMAD3 [PMID 9335507, 9865696, 10757800, 11739411, 17327236].
- SMAD3 controls phosphorylation of SMAD2 [PMID 9335507, 9346908, 9865696, 10757800, 10934479, 11739411].
- TGFB1 controls phosphorylation of EIF2A [PMID 11781097]; RPS6KB1 [PMID 11124802]; SHC1 [PMID 17673906]; SMAD2 [PMID 9335507, 9346908, 9865696, 10757800, 10934479, 11027280 and 3 more]; SMAD3 [PMID 9335507, 9865696, 10757800, 11387212, 11438668, 11739411 and 3 more]; SPTBN1 [PMID 12543979].
- Each of TGFB3, TGFBR2 controls phosphorylation of EIF2A [PMID 11781097]; RPS6KB1 [PMID 11124802]; SHC1 [PMID 17673906]; SMAD2 [PMID 9335507, 9346908, 9865696, 10757800, 10934479, 11027280 and 3 more]; SMAD3 [PMID 9335507, 9865696, 10757800, 11387212, 11438668, 11739411 and 2 more]; SPTBN1 [PMID 12543979].
- TGFBR1 controls phosphorylation of EIF2A [PMID 11781097]; RPS6KB1 [PMID 11124802]; SHC1 [PMID 17673906]; SMAD2 [PMID 8980228, 9136927, 9335507, 9346908, 9346966, 9865696 and 48 more]; SMAD3 [PMID 9335507, 9865696, 10757800, 11387212, 11438668, 11739411 and 7 more]; SPTBN1 [PMID 12543979].
- ZFYVE9 controls phosphorylation of SMAD2 [PMID 9335507, 9346908, 9865696, 10757800, 10934479, 11739411]; SMAD3 [PMID 9335507, 9865696, 10757800, 11739411, 17327236]; TGFBR1 [PMID 12134149, 14718519].
- CCN2 controls transport of TGFB1, TGFB3 [PMID 1310899, 1333888, 1657407, 2879635, 7693660, 8391934 and 3 more].
- FKBP1A controls transport of SMAD7, SMURF1, SMURF2, TGFB1, TGFB3, TGFBR1, TGFBR2 [PMID 9215638, 9335507, 9346908, 9463378, 9679059, 9865696 and 11 more].
- Each of SMAD7, STRAP controls transport of CTNNB1 [PMID 15684397, 16314428].
- Each of TGFB1, TGFB3, TGFBR1, TGFBR2 controls transport of CTNNB1 [PMID 15684397, 16314428]; SMAD3 [PMID 12543979].
- Found in complexes with one another: CAV1, SMAD7, SMURF1, TGFB1, TGFBR1, TGFBR2 [PMID 1333888, 7521335, 8051105, 8679613, 8774881, 8819159 and 16 more].
- Found in complexes with one another: PML, SMAD2, TFAP2B, TGFB3, TGFBR1, TGFBR2, ZFYVE9 [PMID 11752591, 11850637, 15356634, 16289576].
- Found in complexes with one another: SMAD3, SMAD4, TGFB1, TGFBR1, TGFBR2 [PMID 8774881, 9732876, 10220381, 10575014, 10942775, 11432852 and 13 more].
- Found in complexes with one another: NEDD4L, SMAD7, STRAP, TGFB1, TGFBR1, TGFBR2.
- Found in complexes with one another: CAV1, SMAD7, SMURF2, TGFB1, TGFBR1, TGFBR2 [PMID 11163210].
- Found in complexes with one another: OCLN, PARD6A, SMURF1, TGFB1, TGFBR1, TGFBR2 [PMID 15761148].
- Found in complexes with one another: PPP1CA, PPP1R15A, SMAD7, TGFB1, TGFBR1, TGFBR2.
- Found in complexes with one another: DYNLRB1, SMAD2, TGFB1, TGFBR1, TGFBR2.
- Found in complexes with one another: SMAD7, TGFB1, TGFBR1, TGFBR2, WWP1.
- Found in complexes with one another: SMAD7, TGFB1, TGFBR1, TGFBR2, YAP1.
- Found in complexes with one another: SMAD4, TGFB1, TGFBR1, TGFBR2, ZFYVE16.
- Found in complexes with one another: DAB2, TGFB1, TGFBR1, TGFBR2.
- Found in complexes with one another: DAXX, TGFB1, TGFBR1, TGFBR2.
- Found in complexes with one another: PPP2R2A, TGFB1, TGFBR1, TGFBR2.
- Found in complexes with one another: SMAD4, TGFBR1, TGFBRAP1.
- Found in complexes with one another: BAMBI, TGFBR1.
- Found in complexes with one another: FKBP1A, TGFBR1.
- Found in complexes with one another: TGFB1, TGFBR2, TGFBR3.
- Found in complexes with one another: PML, SMAD3, TFAP2B, TGFB1, ZFYVE9 [PMID 15356634].
- Found in complexes with one another: CAV1, SMAD7, SMURF1, TGFB3.
- Found in complexes with one another: SMAD3, SMAD4, TGFB3.
- Found in complexes with one another: NEDD4L, STRAP, TGFB3.
- Found in complexes with one another: SMAD2, SMURF2, TGFB3.
- Found in complexes with one another: OCLN, PARD6A, TGFB3.
- Found in complexes with one another: PPP1CA, PPP1R15A, TGFB3.
- Found in complexes with one another: DYNLRB1, TGFB3.
- Found in complexes with one another: TGFB3, WWP1.
- Found in complexes with one another: TGFB3, YAP1.
- Found in complexes with one another: TGFB3, ZFYVE16.
- Found in complexes with one another: DAB2, TGFB3.
- Found in complexes with one another: DAXX, TGFB3.
- Found in complexes with one another: PPP2R2A, TGFB3.
- Found in complexes with one another: TGFB3, TGFBR3.
- Found in complexes with one another: AXIN1, RNF111, SMAD7.
- Found in complexes with one another: NEDD4L, SMAD2.
- Found in complexes with one another: SMAD2, SMAD4 [PMID 9389648, 10199400, 11752591, 14681455, 15871923, 16123801 and 5 more].
- Found in complexes with one another: AXIN1, SMAD3 [PMID 11438668].
- Found in complexes with one another: SMAD3, SPTBN1.
- Found in complexes with one another: ARRB2, TGFBR3.
- Found in complexes with one another: MAP3K7, TAB1 [PMID 11460167, 12242293, 12620219, 14687659, 14743216, 15733830 and 2 more].
- Found in complexes with one another: MAP3K7, TAB2 [PMID 11460167, 12242293, 12620219, 14743216, 17098202, 20005846].
- Found in complexes with one another: MAP3K7, XIAP [PMID 14687659, 15733830, 19584092].
- Found in complexes with one another: GRB2, SHC1, SOS1 [PMID 7556090, 8112292, 9489702, 9716598, 11071869, 11377828 and 7 more].
- Found in complexes with one another: EIF2A, YWHAE.

Genes (51): ARRB2, AXIN1, BAMBI, CAMK2A, CAV1, CCN2, CTNNB1, DAB2, DAXX, DYNLRB1, EIF2A, FKBP1A, GRB2, MAP3K7, NEDD4L, OCLN, PARD6A, PDPK1, PML, PPP1CA, PPP1R15A, PPP2CA, PPP2CB, PPP2R2A, RNF111, RPS6KB1, SHC1, SMAD2, SMAD3, SMAD4, SMAD7, SMURF1, SMURF2, SOS1, SPTBN1, STRAP, TAB1, TAB2, TFAP2B, TGFB1, TGFB3, TGFBR1, TGFBR2, TGFBR3, TGFBRAP1, WWP1, XIAP, YAP1, YWHAE, ZFYVE16, ZFYVE9